Complex: Mitochondrial isocitrate dehydrogenase complex (NAD+)
Organism: Saccharomyces cerevisiae S288C
Complex Portal accession: CPX-558
Also called: Isocitrate dehydrogenase (NAD+) holoenzyme; NAD-dependent isocitrate dehydrogenase; Isocitrate dehydrogenase holoenzyme; threo-Ds-isocitrate:NAD+ oxidoreductase (decarboxylating); IDH; beta-ketoglutaric-isocitric carboxylase; nicotinamide adenine dinucleotide isocitrate dehydrogenase; NAD isocitrate dehydrogenase; NAD isocitric dehydrogenase; NAD-linked isocitrate dehydrogenase; NAD-specific isocitrate dehydrogenase; isocitric acid dehydrogenase; isocitric dehydrogenase
Assembly: Heterooctamer

A tricarboxylic acid cycle enzyme which catalyzes the conversion of threo-Ds-isocitrate to alpha-ketoglutarate and carbon dioxide, important for regulatory control of mitochondrial energy metabolism. Allosterically regulated, activated by citrate and ADP, inhibited by ATP and NADH. Binds specifically and with high affinity to 5'-untranslated regions of yeast mitochondrial mRNAs.

Gene Ontology: mRNA binding (GO:0003729); isocitrate dehydrogenase (NAD+) activity (GO:0004449); isocitrate dehydrogenase complex (NAD+) (GO:0045242); tricarboxylic acid cycle (GO:0006099); mitochondrion (GO:0005739)

Components:
divalent metal cation (CHEBI:60240), 8 copies
IDH2 (Isocitrate dehydrogenase [NAD] subunit 2, mitochondrial, UniProt P28241), 4 copies
IDH1 (Isocitrate dehydrogenase [NAD] subunit 1, mitochondrial, UniProt P28834), 4 copies

EC: 1.1.1.41
Rhea reactions: RHEA:23632
PDB structures: 3blv, 3blx, 3blw
Evidence: physical interaction evidence used in manual assertion (ECO:0000353); intact:EBI-2321742
References: PMID 16342968, PMID 18256028